MNXR165024: reaction in the MetaNetX namespace

Reaction: a [1-Cys-peroxiredoxin]-(glutathion-S-yl)-L-cysteine (MNXM1089650) + a [glutathione-S-transferase]-L-cysteine (MNXM1089735) + Acceptor (MNXM8975) + H2O (WATER) = a [glutathione-S-transferase]-(glutathion-S-yl)-L-cysteine (MNXM1089736) + a reduced two electron carrier (MNXM36) + S-hydroxy-L-cysteine residue (MNXM727627)
Not balanced or not checked.
Compounds:
- a [1-Cys-peroxiredoxin]-(glutathion-S-yl)-L-cysteine (MNXM1089650; metacycM:1-Cys-Peroxiredoxin-S-S-G), C13H19N4O7S2*2, charge -1, SMILES [*]N[C@@H](CSSC[C@H](NC(=O)CC[C@H]([NH3+])C(=O)[O-])C(=O)NCC(=O)[O-])C([*])=O
- a [glutathione-S-transferase]-L-cysteine (MNXM1089735; metacycM:GST-L-cysteine), C3H5NOS*2, charge 0, SMILES [*]N[C@@H](CS)C([*])=O
- Acceptor (MNXM8975; keggC:C00028)
- H2O (WATER; mnx:WATER), H2O, charge 0, SMILES [H]O[H]
- a [glutathione-S-transferase]-(glutathion-S-yl)-L-cysteine (MNXM1089736; metacycM:GST-S-glutathione), C13H19N4O7S2*2, charge -1, SMILES [*]N[C@@H](CSSC[C@H](NC(=O)CC[C@H]([NH3+])C(=O)[O-])C(=O)NCC(=O)[O-])C([*])=O
- a reduced two electron carrier (MNXM36; metacycM:Donor-H2), H4*, charge 0, SMILES [H][*]([H])([H])[H]
- S-hydroxy-L-cysteine residue (MNXM727627; chebi:61973), C3H5NO2S*2, charge 0, SMILES [*]N[C@@H](CSO)C([*])=O

The same reaction in each source database:
- MetaCyc RXN-20695: a [1-Cys-peroxiredoxin]-S-hydroxy-L-cysteine + a [glutathione-S-transferase]-(glutathion-S-yl)-L-cysteine + a reduced two electron carrier => a [1-Cys-peroxiredoxin]-(glutathion-S-yl)-L-cysteine + a [glutathione-S-transferase]-L-cysteine + H2O + an oxidized electron carrier
